Reaction catalysed:
- D-sedoheptulose 7-phosphate + D-glyceraldehyde 3-phosphate = D-erythrose 4-phosphate + beta-D-fructose 6-phosphate
Rhea reactions: D-sedoheptulose 7-phosphate + D-glyceraldehyde 3-phosphate = D-erythrose 4-phosphate + beta-D-fructose 6-phosphate (RHEA:17053)
Pathways recorded on its proteins:
- Carbohydrate degradation; pentose phosphate pathway; D-glyceraldehyde 3-phosphate and beta-D-fructose 6-phosphate from D-ribose 5-phosphate and D-xylulose 5-phosphate (non-oxidative stage) (472)

Swiss-Prot proteins (472 in 450 organisms):
- Acidobacterium capsulatum (strain ATCC 51196 / DSM 11244 / BCRC 80197 / JCM 7670 / NBRC 15755 / NCIMB 13165 / 161): tal (C1F2H6)
- Acidothermus cellulolyticus (strain ATCC 43068 / DSM 8971 / 11B): tal (A0LTY8)
- Acidovorax ebreus (strain TPSY) (Diaphorobacter sp. (strain TPSY)): tal (B9MDC2)
- Acidovorax sp. (strain JS42): tal (A1W3W5)
- Actinobacillus pleuropneumoniae serotype 3 (strain JL03): tal (B0BRM0)
- Actinobacillus pleuropneumoniae serotype 5b (strain L20): tal (A3MYD4)
- Actinobacillus pleuropneumoniae serotype 7 (strain AP76): tal (B3GZQ2)
- Actinobacillus succinogenes (strain ATCC 55618 / DSM 22257 / CCUG 43843 / 130Z): tal (A6VLW0)
- Aeromonas salmonicida (strain A449): tal (A4SK74)
- Agathobacter rectalis (strain ATCC 33656 / DSM 3377 / JCM 17463 / KCTC 5835 / VPI 0990) (Eubacterium rectale): tal (C4ZF71)
- Agrobacterium fabrum (strain C58 / ATCC 33970) (Agrobacterium tumefaciens (strain C58)): tal (Q8U7I5)
- Albidiferax ferrireducens (strain ATCC BAA-621 / DSM 15236 / T118) (Rhodoferax ferrireducens): tal (Q21ZD6)
- Aliivibrio fischeri (strain ATCC 700601 / ES114) (Vibrio fischeri): tal (Q5DZP1)
- Aliivibrio fischeri (strain MJ11) (Vibrio fischeri): tal (B5EUF3)
- Aliivibrio salmonicida (strain LFI1238) (Vibrio salmonicida (strain LFI1238)): tal (B6ERE2)
- Alkaliphilus metalliredigens (strain QYMF): tal (A6TK31)
- Alkaliphilus oremlandii (strain OhILAs) (Clostridium oremlandii (strain OhILAs)): tal (A8MJZ5)
- Alteromonas mediterranea (strain DSM 17117 / CIP 110805 / LMG 28347 / Deep ecotype): tal (B4RX40)
- Anaeromyxobacter dehalogenans (strain 2CP-C): tal (Q2IGW6)
- Anaeromyxobacter dehalogenans (strain ATCC BAA-258 / DSM 21875 / 2CP-1): tal (B8JAM9)
- Anaeromyxobacter sp. (strain Fw109-5): tal (A7H783)
- Anaeromyxobacter sp. (strain K): tal (B4UHE7)
- Aquifex aeolicus (strain VF5): tal (O66520)
- Arthrobacter sp. (strain FB24): tal (A0JWQ6)
- Bacillus anthracis: tal1 (Q81V33), tal2 (Q81MY9)
- Bacillus cereus (strain ATCC 10987 / NRS 248): tal (Q73DH4)
- Bacillus cereus (strain ATCC 14579 / DSM 31 / CCUG 7414 / JCM 2152 / NBRC 15305 / NCIMB 9373 / NCTC 2599 / NRRL B-3711): tal1 (Q81HW6), tal2 (Q81B21)
- Bacillus cereus (strain ZK / E33L): tal (Q63FX6)
- Bacillus cytotoxicus (strain DSM 22905 / CIP 110041 / 391-98 / NVH 391-98): tal (A7GLA6)
- Bacillus pumilus (strain SAFR-032): tal (A8FIE1)
- Bacillus subtilis (strain 168): tal (P19669)
- Bacillus thuringiensis subsp. konkukian (strain 97-27): tal (Q6HNE4)
- Bacillus velezensis (strain DSM 23117 / BGSC 10A6 / LMG 26770 / FZB42) (Bacillus amyloliquefaciens subsp. plantarum): tal (A7Z9T0)
- Bacteroides fragilis (strain ATCC 25285 / DSM 2151 / CCUG 4856 / JCM 11019 / LMG 10263 / NCTC 9343 / Onslow / VPI 2553 / EN-2): tal (Q5LAU6)
- Bacteroides fragilis (strain YCH46): tal (Q64R94)
- Bacteroides thetaiotaomicron (strain ATCC 29148 / DSM 2079 / JCM 5827 / CCUG 10774 / NCTC 10582 / VPI-5482 / E50): tal (Q8A767)
- Bartonella bacilliformis (strain ATCC 35685 / KC583 / Herrer 020/F12,63): tal (A1UR41)
- Bartonella henselae (strain ATCC 49882 / DSM 28221 / CCUG 30454 / Houston 1) (Rochalimaea henselae): tal (Q6G1W4)
- Bartonella quintana (strain Toulouse) (Rochalimaea quintana): tal (Q6FYL8)
- Bartonella tribocorum (strain DSM 28219 / CCUG 45778 / CIP 105476 / IBS 506): tal (A9IYY3)
- Baumannia cicadellinicola subsp. Homalodisca coagulata: tal (Q1LU10)
- Bdellovibrio bacteriovorus (strain ATCC 15356 / DSM 50701 / NCIMB 9529 / HD100): tal (Q6MRM6)
- Blochmanniella floridana: tal (Q7VRT4)
- Bordetella avium (strain 197N): tal (Q2KVT3)
- Bordetella bronchiseptica (strain ATCC BAA-588 / NCTC 13252 / RB50) (Alcaligenes bronchisepticus): tal (Q7WME6)
- Bordetella parapertussis (strain 12822 / ATCC BAA-587 / NCTC 13253): tal (Q7WAY2)
- Bordetella pertussis (strain Tohama I / ATCC BAA-589 / NCTC 13251): tal (Q7VY99)
- Bordetella petrii (strain ATCC BAA-461 / DSM 12804 / CCUG 43448 / CIP 107267 / Se-1111R): tal (A9HYZ1)
- Bos taurus (Bovine): TALDO1 (Q2TBL6)
- Brachyspira hyodysenteriae (strain ATCC 49526 / WA1): tal (C0QVC8)
- Brevibacillus brevis (strain 47 / JCM 6285 / NBRC 100599): tal (C0Z838)
- Brucella abortus (strain 2308): tal (Q2YLI1)
- Brucella abortus (strain S19): tal (B2S7M9)
- Brucella abortus biovar 1 (strain 9-941): tal (Q57B82)
- Brucella anthropi (strain ATCC 49188 / DSM 6882 / CCUG 24695 / JCM 21032 / LMG 3331 / NBRC 15819 / NCTC 12168 / Alc 37) (Ochrobactrum anthropi): tal (A6WXW5)
- Brucella canis (strain ATCC 23365 / NCTC 10854 / RM-666): tal (A9M843)
- Brucella melitensis biotype 1 (strain ATCC 23456 / CCUG 17765 / NCTC 10094 / 16M): tal (Q8YJ42)
- Brucella melitensis biotype 2 (strain ATCC 23457): tal (C0RF56)
- Brucella ovis (strain ATCC 25840 / 63/290 / NCTC 10512): tal (A5VSE7)
- Brucella suis (strain ATCC 23445 / NCTC 10510): tal (A9WWS9)
- Brucella suis biovar 1 (strain 1330): tal (Q8FYQ9)
- Buchnera aphidicola subsp. Acyrthosiphon pisum (strain 5A): tal (B8D8P5)
- Buchnera aphidicola subsp. Acyrthosiphon pisum (strain APS) (Acyrthosiphon pisum symbiotic bacterium): tal (P57194)
- Buchnera aphidicola subsp. Acyrthosiphon pisum (strain Tuc7): tal (B8D6Z9)
- Buchnera aphidicola subsp. Baizongia pistaciae (strain Bp): tal (Q89AY3)
- Buchnera aphidicola subsp. Cinara cedri (strain Cc): tal (Q058B4)
- Buchnera aphidicola subsp. Schizaphis graminum (strain Sg): tal (Q8KA27)
- Burkholderia ambifaria (strain ATCC BAA-244 / DSM 16087 / CCUG 44356 / LMG 19182 / AMMD) (Burkholderia cepacia (strain AMMD)): tal (Q0BD43)
- Burkholderia ambifaria (strain MC40-6): tal (B1YU93)
- Burkholderia cenocepacia (strain ATCC BAA-245 / DSM 16553 / LMG 16656 / NCTC 13227 / J2315 / CF5610) (Burkholderia cepacia (strain J2315)): tal (B4E6F9)
- Burkholderia cenocepacia (strain HI2424): tal (A0K9A9)
- Burkholderia lata (strain ATCC 17760 / DSM 23089 / LMG 22485 / NCIMB 9086 / R18194 / 383): tal (Q39E45)
- Burkholderia mallei (strain ATCC 23344): tal (Q62ID7)
- Burkholderia mallei (strain NCTC 10247): tal (A3MHY5)
- Burkholderia mallei (strain SAVP1): tal (A1V2A0)
- Burkholderia multivorans (strain ATCC 17616 / 249): tal (A9AIJ8)
- Burkholderia orbicola (strain AU 1054): tal (Q1BUS8)
- Burkholderia orbicola (strain MC0-3): tal (B1JW82)
- Burkholderia pseudomallei (strain 1106a): tal (A3NSY2)
- Burkholderia pseudomallei (strain 1710b): tal (Q3JUL7)
- Burkholderia pseudomallei (strain 668): tal (A3N794)
- Burkholderia pseudomallei (strain K96243): tal (Q63W00)
- Burkholderia thailandensis (strain ATCC 700388 / DSM 13276 / CCUG 48851 / CIP 106301 / E264): tal (Q2SZY3)
- Burkholderia vietnamiensis (strain G4 / LMG 22486) (Burkholderia cepacia (strain R1808)): tal (A4JGM1)
- Caldanaerobacter subterraneus subsp. tengcongensis (strain DSM 15242 / JCM 11007 / NBRC 100824 / MB4) (Thermoanaerobacter tengcongensis): tal (Q8R8S6)
- Caldicellulosiruptor bescii (strain ATCC BAA-1888 / DSM 6725 / KCTC 15123 / Z-1320) (Anaerocellum thermophilum): tal (B9MJS9)
- Caldicellulosiruptor saccharolyticus (strain ATCC 43494 / DSM 8903 / Tp8T 6331): tal (A4XL36)
- Campylobacter jejuni (strain RM1221): tal (Q5HWI6)
- Campylobacter jejuni subsp. doylei (strain ATCC BAA-1458 / RM4099 / 269.97): tal (A7H591)
- Campylobacter jejuni subsp. jejuni serotype O:2 (strain ATCC 700819 / NCTC 11168): tal (Q9PIL5)
- Campylobacter jejuni subsp. jejuni serotype O:23/36 (strain 81-176): tal (A1VY04)
- Campylobacter jejuni subsp. jejuni serotype O:6 (strain 81116 / NCTC 11828): tal (A8FK69)
- Capsicum annuum var. annuum (Red pepper): P86071
- Carboxydothermus hydrogenoformans (strain ATCC BAA-161 / DSM 6008 / Z-2901): tal (Q3AFT3)
- Carcinus maenas (Common shore crab) (Green crab): P80427
- Caulobacter sp. (strain K31): tal (B0T583)
- Caulobacter vibrioides (strain ATCC 19089 / CIP 103742 / CB 15) (Caulobacter crescentus): tal (Q9A2F1)
- Caulobacter vibrioides (strain NA1000 / CB15N) (Caulobacter crescentus): tal (B8H6D3)
- Cellvibrio japonicus (strain Ueda107) (Pseudomonas fluorescens subsp. cellulosa): tal (B3PDM9)
- Cereibacter sphaeroides (strain ATCC 17023 / DSM 158 / JCM 6121 / CCUG 31486 / LMG 2827 / NBRC 12203 / NCIMB 8253 / ATH 2.4.1.) (Rhodobacter sphaeroides): tal (Q3J0F0)
- Cereibacter sphaeroides (strain ATCC 17025 / ATH 2.4.3) (Rhodobacter sphaeroides): tal (A4WRW1)
- Cereibacter sphaeroides (strain ATCC 17029 / ATH 2.4.9) (Rhodobacter sphaeroides): tal (A3PLV0)
- Cereibacter sphaeroides (strain KD131 / KCTC 12085) (Rhodobacter sphaeroides): tal (B9KKW2)
- Chelativorans sp. (strain BNC1): tal (Q11DE1)
- Chlamydia abortus (strain DSM 27085 / S26/3) (Chlamydophila abortus): tal (Q5L5I5)
- Chlamydia caviae (strain ATCC VR-813 / DSM 19441 / 03DC25 / GPIC) (Chlamydophila caviae): tal (Q822J3)
- Chlamydia felis (strain Fe/C-56) (Chlamydophila felis): tal (Q255E4)
- Chlamydia muridarum (strain MoPn / Nigg): tal (Q9PK80)
- Chlamydia pneumoniae (Chlamydophila pneumoniae): tal (Q9Z998)
- Chlamydia trachomatis serovar A (strain ATCC VR-571B / DSM 19440 / HAR-13): tal (Q3KM49)
- Chlamydia trachomatis serovar D (strain ATCC VR-885 / DSM 19411 / UW-3/Cx): tal (O84315)
- Chlorobaculum parvum (strain DSM 263 / NCIMB 8327) (Chlorobium vibrioforme subsp. thiosulfatophilum): tal (B3QLU3)
- Chlorobaculum tepidum (strain ATCC 49652 / DSM 12025 / NBRC 103806 / TLS) (Chlorobium tepidum): tal (Q8KGF8)
- Chlorobium chlorochromatii (strain CaD3): tal (Q3ANX8)
- Chlorobium limicola (strain DSM 245 / NBRC 103803 / 6330): tal (B3EII6)
- Chlorobium luteolum (strain DSM 273 / BCRC 81028 / 2530) (Pelodictyon luteolum): tal (Q3B151)
- Chlorobium phaeobacteroides (strain BS1): tal (B3EQ72)
- Chlorobium phaeobacteroides (strain DSM 266 / SMG 266 / 2430): tal (A1BJV5)
- Chlorobium phaeovibrioides (strain DSM 265 / 1930) (Prosthecochloris vibrioformis (strain DSM 265)): tal (A4SGX9)
- Chloroherpeton thalassium (strain ATCC 35110 / GB-78): tal (B3QRS6)
- Chromohalobacter israelensis (strain ATCC BAA-138 / DSM 3043 / CIP 106854 / NCIMB 13768 / 1H11) (Chromohalobacter salexigens): tal (Q1QZV1)
- Citrifermentans bemidjiense (strain ATCC BAA-1014 / DSM 16622 / JCM 12645 / Bem) (Geobacter bemidjiensis): tal (B5ED52)
- Clostridioides difficile (strain 630) (Peptoclostridium difficile): tal (Q185K3)
- Clostridium acetobutylicum (strain ATCC 824 / DSM 792 / JCM 1419 / IAM 19013 / LMG 5710 / NBRC 13948 / NRRL B-527 / VKM B-1787 / 2291 / W): tal (Q97JD9)
- Clostridium botulinum (strain 657 / Type Ba4): tal (C3KTY4)
- Clostridium botulinum (strain ATCC 19397 / Type A): tal (A7FTH1)
- Clostridium botulinum (strain Alaska E43 / Type E3): tal (B2V0J9)
- Clostridium botulinum (strain Eklund 17B / Type B): tal (B2TKE5)
- Clostridium botulinum (strain Hall / ATCC 3502 / NCTC 13319 / Type A): tal (A5I1C9)
- Clostridium botulinum (strain Kyoto / Type A2): tal (C1FL18)
- Clostridium botulinum (strain Langeland / NCTC 10281 / Type F): tal (A7GCY3)
- Clostridium botulinum (strain Loch Maree / Type A3): tal (B1L010)
- Clostridium botulinum (strain Okra / Type B1): tal (B1IJR0)
- Clostridium kluyveri (strain ATCC 8527 / DSM 555 / NBRC 12016 / NCIMB 10680 / K1): tal (A5N6V9)
- Clostridium kluyveri (strain NBRC 12016): tal (B9E0C8)
- Clostridium novyi (strain NT): tal (A0Q3L2)
- Clostridium perfringens (strain 13 / Type A): tal (Q8XMJ6)
- Clostridium perfringens (strain ATCC 13124 / DSM 756 / JCM 1290 / NCIMB 6125 / NCTC 8237 / Type A): tal (Q0TTA4)
- Clostridium perfringens (strain SM101 / Type A): tal (Q0SV41)
- Clostridium tetani (strain Massachusetts / E88): tal (Q899F3)
- Colwellia psychrerythraea (strain 34H / ATCC BAA-681) (Vibrio psychroerythus): tal (Q47WR3)
- Coprothermobacter proteolyticus (strain ATCC 35245 / DSM 5265 / OCM 4 / BT): tal (B5Y9V1)
- Cricetulus griseus (Chinese hamster) (Cricetulus barabensis griseus): TALDO1 (Q8VI73)
- Cupriavidus metallidurans (strain ATCC 43123 / DSM 2839 / NBRC 102507 / CH34) (Ralstonia metallidurans): tal (Q1LLK8)
- Cupriavidus necator (strain ATCC 17699 / DSM 428 / KCTC 22496 / NCIMB 10442 / H16 / Stanier 337) (Ralstonia eutropha): tal (Q0K979)
- Cupriavidus pinatubonensis (strain JMP 134 / LMG 1197) (Cupriavidus necator (strain JMP 134)): tal (Q46ZK0)
- Cupriavidus taiwanensis (strain DSM 17343 / BCRC 17206 / CCUG 44338 / CIP 107171 / LMG 19424 / R1) (Ralstonia taiwanensis (strain LMG 19424)): tal (B3R1I4)
- Cytophaga hutchinsonii (strain ATCC 33406 / DSM 1761 / CIP 103989 / NBRC 15051 / NCIMB 9469 / D465): tal (Q11S31)
- Dehalococcoides mccartyi (strain ATCC BAA-2266 / KCTC 15142 / 195) (Dehalococcoides ethenogenes (strain 195)): tal (Q3Z6N2)
- Deinococcus radiodurans (strain ATCC 13939 / DSM 20539 / JCM 16871 / CCUG 27074 / LMG 4051 / NBRC 15346 / NCIMB 9279 / VKM B-1422 / R1): tal (Q9RUP6)
- Delftia acidovorans (strain DSM 14801 / SPH-1): tal (A9BXM7)
- Desulfatibacillum aliphaticivorans: tal (B8FH38)
- Desulfitobacterium hafniense (strain DSM 10664 / DCB-2): tal (B8FZ81)
- Desulfitobacterium hafniense (strain Y51): tal (Q24ML5)
- Desulforamulus reducens (strain ATCC BAA-1160 / DSM 100696 / MI-1) (Desulfotomaculum reducens): tal (A4J9C4)
- Desulforapulum autotrophicum (strain ATCC 43914 / DSM 3382 / VKM B-1955 / HRM2) (Desulfobacterium autotrophicum): tal (C0QIA5)
- Desulforudis audaxviator (strain MP104C): tal (B1I6H9)
- Desulfosudis oleivorans (strain DSM 6200 / JCM 39069 / Hxd3) (Desulfococcus oleovorans): tal (A8ZW56)
- Desulfotalea psychrophila (strain LSv54 / DSM 12343): tal (Q6AR67)
- Dictyoglomus turgidum (strain DSM 6724 / Z-1310): tal (B8E200)
- Dictyostelium discoideum (Social amoeba): tal (Q54UP4)
- Dinoroseobacter shibae (strain DSM 16493 / NCIMB 14021 / DFL 12): tal (A8LNY7)
- Drosophila melanogaster (Fruit fly): Taldo (Q9W1G0)
- Ectopseudomonas mendocina (strain ymp) (Pseudomonas mendocina): tal (A4XTM7)
- Edwardsiella ictaluri (strain 93-146): tal (C5B7L0)
- Erythrobacter litoralis (strain HTCC2594): tal (Q2N908)
- Escherichia coli (strain K12): talA (P0A867), talB (P0A870)
- Escherichia coli O104:H4 (strain 2009EL-2071): talB (K0BE10)
- Escherichia coli O157:H7: talA (P0A869), talB (P0A871)
- Escherichia coli O6:H1 (strain CFT073 / ATCC 700928 / UPEC): talA (P0A868), talB (Q8FLD1)
- Exiguobacterium artemiae (strain DSM 17290 / CCUG 55495 / CIP 109462 / JCM 13490 / 255-15) (Exiguobacterium sibiricum): tal (B1YEL0)
- Exiguobacterium sp. (strain ATCC BAA-1283 / AT1b): tal (C4KYW2)
- Fervidobacterium nodosum (strain ATCC 35602 / DSM 5306 / Rt17-B1): tal (A7HME3)
- Flavobacterium psychrophilum (strain ATCC 49511 / DSM 21280 / CIP 103535 / JIP02/86): tal (A6GYG9)
- Frankia alni (strain DSM 45986 / CECT 9034 / ACN14a): tal (Q0RH18)
- Frankia casuarinae (strain DSM 45818 / CECT 9043 / HFP020203 / CcI3): tal (Q2JCG8)
- Fusarium oxysporum f. sp. lycopersici (strain 4287 / CBS 123668 / FGSC 9935 / NRRL 34936) (Fusarium vascular wilt of tomato): FOXG_03074 (J9MJK9)
- Geobacillus kaustophilus (strain HTA426): tal (Q5KUG6)
- Geobacillus sp. (strain WCH70): tal (C5D9P4)
- Geobacillus thermodenitrificans (strain NG80-2): tal (A4ITL5)
- Geobacter metallireducens (strain ATCC 53774 / DSM 7210 / GS-15): tal (Q39YD4)
- Geobacter sp. (strain M21): tal (C6E082)
- Geobacter sulfurreducens (strain ATCC 51573 / DSM 12127 / PCA): tal (Q748M4)
- Geotalea daltonii (strain DSM 22248 / JCM 15807 / FRC-32) (Geobacter daltonii): tal (B9M1X7)
- Geotalea uraniireducens (strain Rf4) (Geobacter uraniireducens): tal (A5GBY8)
- Gibberella intermedia (Bulb rot disease fungus) (Fusarium proliferatum): FPRO05_10296 (A0A075DVI9)
- Gillisella ampelina (strain ATCC BAA-846 / DSM 112012 / S4) (Agrobacterium vitis): tal (B9JST0)
- Glaesserella parasuis serovar 5 (strain SH0165) (Haemophilus parasuis): tal (B8F5Q3)
- Gloeobacter violaceus (strain ATCC 29082 / PCC 7421): tal (Q7NK81)
- Haemophilus ducreyi (strain 35000HP / ATCC 700724): tal (Q7VP02)
- Haemophilus influenzae (strain 86-028NP): tal (Q4QLG9)
- Haemophilus influenzae (strain ATCC 51907 / DSM 11121 / KW20 / Rd): tal (P45055)
- Haemophilus influenzae (strain PittEE): tal (A5UCY0)
- Haemophilus influenzae (strain PittGG): tal (A5UIP9)
- Halalkalibacterium halodurans (strain ATCC BAA-125 / DSM 18197 / FERM 7344 / JCM 9153 / C-125) (Bacillus halodurans): tal (Q9K6E4)
- Hamiltonella defensa subsp. Acyrthosiphon pisum (strain 5AT): tal (C4K4G2)
- Helicobacter pylori (strain ATCC 700392 / 26695) (Campylobacter pylori): tal (P56108)
- Helicobacter pylori (strain HPAG1): tal (Q1CRD7)
- Helicobacter pylori (strain J99 / ATCC 700824) (Campylobacter pylori J99): tal (Q9ZJC5)
- Helicobacter pylori (strain P12): tal (B6JNZ3)
- Helicobacter pylori (strain Shi470): tal (B2UVP1)
- Heliobacterium modesticaldum (strain ATCC 51547 / Ice1): tal (B0TI77)
- Herpetosiphon aurantiacus (strain ATCC 23779 / DSM 785 / 114-95): tal (A9AZ03)
- Histophilus somni (strain 129Pt) (Haemophilus somnus): tal (Q0I1U0)
- Histophilus somni (strain 2336) (Haemophilus somnus): tal (B0UV30)
- Homo sapiens (Human): TALDO1 (P37837)
- Hydrogenobaculum sp. (strain Y04AAS1): tal (B4U8P1)
- Hyphomonas neptunium (strain ATCC 15444): tal (Q0BX85)
- Jannaschia sp. (strain CCS1): tal (Q28TL3)
- Kluyveromyces lactis (strain ATCC 8585 / CBS 2359 / DSM 70799 / NBRC 1267 / NRRL Y-1140 / WM37) (Yeast) (Candida sphaerica): TAL1 (P34214)
- Kocuria rhizophila (strain ATCC 9341 / DSM 348 / NBRC 103217 / DC2201): tal (B2GH92)
- Kosmotoga olearia (strain ATCC BAA-1733 / DSM 21960 / TBF 19.5.1): tal (C5CGH2)
- Lachnoclostridium phytofermentans (strain ATCC 700394 / DSM 18823 / ISDg) (Clostridium phytofermentans): tal (A9KPQ3)
- Lactiplantibacillus plantarum (strain ATCC BAA-793 / NCIMB 8826 / WCFS1) (Lactobacillus plantarum): tal (Q88S98)
- Leifsonia xyli subsp. xyli (strain CTCB07): tal (Q6AF36)
- Leptospira biflexa serovar Patoc (strain Patoc 1 / ATCC 23582 / Paris): tal (B0SQ07)
- Leptospira biflexa serovar Patoc (strain Patoc 1 / Ames): tal (B0SGW0)
- Leptospira borgpetersenii serovar Hardjo-bovis (strain JB197): tal (Q04T59)
- Leptospira borgpetersenii serovar Hardjo-bovis (strain L550): tal (Q051I1)
- Leptospira interrogans serogroup Icterohaemorrhagiae serovar Lai (strain 56601): tal (Q8F3W3)
- Leptospira interrogans serogroup Icterohaemorrhagiae serovar copenhageni (strain Fiocruz L1-130): tal (Q72RT8)
- Leptothrix cholodnii (strain ATCC 51168 / LMG 8142 / SP-6) (Leptothrix discophora (strain SP-6)): tal (B1Y2Y8)
- Listeria innocua serovar 6a (strain ATCC BAA-680 / CLIP 11262): tal1 (Q927A3), tal2 (P66958)
- Listeria monocytogenes serotype 4b (strain F2365): tal1 (Q71W21), tal2 (Q723W2)
- Listeria monocytogenes serovar 1/2a (strain ATCC BAA-679 / EGD-e): tal1 (Q8Y3T8), tal2 (P66957)
- Lysinibacillus sphaericus (strain C3-41): tal (B1I057)
- Mannheimia succiniciproducens (strain KCTC 0769BP / MBEL55E): tal (Q65PZ8)
- Maricaulis maris (strain MCS10) (Caulobacter maris): tal (Q0AQJ7)
- Maridesulfovibrio salexigens (strain ATCC 14822 / DSM 2638 / NCIMB 8403 / VKM B-1763) (Desulfovibrio salexigens): tal (C6C0W4)
- Marinobacter nauticus (strain ATCC 700491 / DSM 11845 / VT8) (Marinobacter aquaeolei): tal (A1U1Y1)
- Marinomonas sp. (strain MWYL1): tal (A6VYA4)
- Mesorhizobium japonicum (strain LMG 29417 / CECT 9101 / MAFF 303099) (Mesorhizobium loti (strain MAFF 303099)): tal (Q98EV0)
- Methanocaldococcus jannaschii (strain ATCC 43067 / DSM 2661 / JAL-1 / JCM 10045 / NBRC 100440) (Methanococcus jannaschii): tal (Q58370)
- Methanococcus aeolicus (strain ATCC BAA-1280 / DSM 17508 / OCM 812 / Nankai-3): tal (A6UTP5)
- Methanococcus maripaludis (strain C5 / ATCC BAA-1333): tal (A4FWM6)
- Methanococcus maripaludis (strain C6 / ATCC BAA-1332): tal (A9AA06)
- Methanococcus maripaludis (strain C7 / ATCC BAA-1331): tal (A6VGP5)
- Methanococcus maripaludis (strain DSM 14266 / JCM 13030 / NBRC 101832 / S2 / LL): tal (Q6LXP1)
- Methanococcus vannielii (strain ATCC 35089 / DSM 1224 / JCM 13029 / OCM 148 / SB): tal (A6UPV2)
- Methylibium petroleiphilum (strain ATCC BAA-1232 / LMG 22953 / PM1): tal (A2SKF9)
- Methylobacillus flagellatus (strain ATCC 51484 / DSM 6875 / VKM B-1610 / KT): tal (Q1H0R4)
- Methylococcus capsulatus (strain ATCC 33009 / NCIMB 11132 / Bath): tal (Q602L8)
- Methylomonas aminofaciens: tal (Q9S0X4)
- Moorella thermoacetica (strain ATCC 39073 / JCM 9320): tal (Q2RFV4)
- Mus musculus (Mouse): Taldo1 (Q93092)
- Mycobacterium bovis (strain ATCC BAA-935 / AF2122/97): tal (P59955)
- Mycobacterium bovis (strain BCG / Pasteur 1173P2): tal (A1KIN7)
- Mycobacterium bovis (strain BCG / Tokyo 172 / ATCC 35737 / TMC 1019): tal (C1AN93)
- Mycobacterium leprae (strain Br4923): tal (B8ZUQ2)
- Mycobacterium leprae (strain TN): tal (P55193)
- Mycobacterium marinum (strain ATCC BAA-535 / M): tal (B2HP98)
- Mycobacterium tuberculosis (strain ATCC 25177 / H37Ra): tal (A5U2F1)
- Mycobacterium tuberculosis (strain ATCC 25618 / H37Rv): tal (P9WG33)
- Mycobacterium tuberculosis (strain CDC 1551 / Oshkosh): tal (P9WG32)
- Mycobacterium ulcerans (strain Agy99): tal (A0PPP5)
- Mycolicibacterium paratuberculosis (strain ATCC BAA-968 / K-10) (Mycobacterium paratuberculosis): tal (Q741B5)
- Mycolicibacterium smegmatis (strain ATCC 700084 / mc(2)155) (Mycobacterium smegmatis): tal (A0QWX9)
- Myxococcus xanthus (strain DK1622): tal (Q1CZW4)
- Natranaerobius thermophilus (strain ATCC BAA-1301 / DSM 18059 / JW/NM-WN-LF): tal (B2A3J5)
- Neisseria gonorrhoeae (strain ATCC 700825 / FA 1090): tal (Q5F6E9)
- Neisseria gonorrhoeae (strain NCCP11945): tal (B4RJ66)
- Neisseria meningitidis serogroup A / serotype 4A (strain DSM 15465 / Z2491): tal (Q9JSU1)
- Neisseria meningitidis serogroup B (strain ATCC BAA-335 / MC58): tal (Q9K139)
- Neisseria meningitidis serogroup C (strain 053442): tal (A9M2N9)
- Neisseria meningitidis serogroup C / serotype 2a (strain ATCC 700532 / DSM 15464 / FAM18): tal (A1KVT3)
- Nitrosopumilus maritimus (strain SCM1): tal (A9A413)
- Nostoc punctiforme (strain ATCC 29133 / PCC 73102): tal2 (P48983), tal (B2J2D9)
- Nostoc sp. (strain PCC 7120 / SAG 25.82 / UTEX 2576): tal2 (P48993), tal (P58561)
- Novosphingobium aromaticivorans (strain ATCC 700278 / DSM 12444 / CCUG 56034 / CIP 105152 / NBRC 16084 / F199): tal (Q2G5P7)
- Oceanobacillus iheyensis (strain DSM 14371 / CIP 107618 / JCM 11309 / KCTC 3954 / HTE831): tal (Q8CX76)
- Opitutus terrae (strain DSM 11246 / JCM 15787 / PB90-1): tal (B1ZUE6)
- Parabacteroides distasonis (strain ATCC 8503 / DSM 20701 / CIP 104284 / JCM 5825 / NCTC 11152): tal (A6LG93)
- Paraburkholderia phymatum (strain DSM 17167 / CIP 108236 / LMG 21445 / STM815) (Burkholderia phymatum): tal (B2JE74)
- Paraburkholderia phytofirmans (strain DSM 17436 / LMG 22146 / PsJN) (Burkholderia phytofirmans): tal (B2T236)
- Paraburkholderia xenovorans (strain LB400): tal (Q142S4)
- Paracidovorax citrulli (strain AAC00-1) (Acidovorax citrulli): tal (A1TKQ3)
- Paracoccus denitrificans (strain Pd 1222): tal (A1B4Z2)
- Parafrankia sp. (strain EAN1pec): tal (A8KYS5)
- Parasynechococcus marenigrum (strain WH8102): tal (Q7U5E8)
- Parvibaculum lavamentivorans (strain DS-1 / DSM 13023 / NCIMB 13966): tal (A7HT46)
- Pasteurella multocida (strain Pm70): talA (Q9CKL0), talB (Q9CKH9)
- Pectobacterium atrosepticum (strain SCRI 1043 / ATCC BAA-672) (Erwinia carotovora subsp. atroseptica): tal1 (Q6D8W0), tal2 (Q6D0B2)
- Pelobacter propionicus (strain DSM 2379 / NBRC 103807 / OttBd1): tal (A1AKQ8)
- Pelodictyon phaeoclathratiforme (strain DSM 5477 / BU-1): tal (B4SH30)
- Pelotomaculum thermopropionicum (strain DSM 13744 / JCM 10971 / SI): tal (A5CYD0)
- Persephonella marina (strain DSM 14350 / EX-H1): tal (C0QPV2)
- Petrotoga mobilis (strain DSM 10674 / SJ95): tal (A9BHK7)
- Phenylobacterium zucineum (strain HLK1): tal (B4RB97)
- Phocaeicola vulgatus (strain ATCC 8482 / DSM 1447 / JCM 5826 / CCUG 4940 / NBRC 14291 / NCTC 11154) (Bacteroides vulgatus): tal (A6L5J5)
- Photobacterium profundum (strain SS9): tal (Q6LLF0)
- Photorhabdus laumondii subsp. laumondii (strain DSM 15139 / CIP 105565 / TT01) (Photorhabdus luminescens subsp. laumondii): tal (Q7N8Z1)
- Picrophilus torridus (strain ATCC 700027 / DSM 9790 / JCM 10055 / NBRC 100828 / KAW 2/3): tal (Q6L178)
- Polaromonas naphthalenivorans (strain CJ2): tal (A1VJZ5)
- Polaromonas sp. (strain JS666 / ATCC BAA-500): tal (Q12FI4)
- Porphyromonas gingivalis (strain ATCC 33277 / DSM 20709 / CIP 103683 / JCM 12257 / NCTC 11834 / 2561): tal (B2RHK7)
- Porphyromonas gingivalis (strain ATCC BAA-308 / W83): tal (Q7MXG0)
- Prochlorococcus marinus (strain MIT 9211): tal (A9BEE2)
- Prochlorococcus marinus (strain MIT 9301): tal (A3PBP3)
- Prochlorococcus marinus (strain MIT 9312): tal (Q31C15)
- Prochlorococcus marinus (strain MIT 9313): tal (Q7V6B8)
- Prochlorococcus marinus (strain MIT 9515): tal (A2BVI1)
- Prochlorococcus marinus (strain NATL1A): tal (A2C0X8)
- Prochlorococcus marinus (strain NATL2A): tal (Q46GQ7)
- Prochlorococcus marinus (strain SARG / CCMP1375 / SS120): tal (Q7VD64)
- Prochlorococcus marinus subsp. pastoris (strain CCMP1986 / NIES-2087 / MED4): tal (Q7V2G1)
- Prosthecochloris aestuarii (strain DSM 271 / SK 413): tal (B4S6D0)
- Proteus mirabilis (strain HI4320): tal (B4F2V2)
- Protochlamydia amoebophila (strain UWE25): tal (Q6MAI4)
- Pseudarthrobacter chlorophenolicus (strain ATCC 700700 / DSM 12829 / CIP 107037 / JCM 12360 / KCTC 9906 / NCIMB 13794 / A6) (Arthrobacter chlorophenolicus): tal (B8H7N3)
- Pseudoalteromonas atlantica (strain T6c / ATCC BAA-1087): tal (Q15PR4)
- Pseudomonas aeruginosa (strain ATCC 15692 / DSM 22644 / CIP 104116 / JCM 14847 / LMG 12228 / 1C / PRS 101 / PAO1): tal (Q9I047)
- Pseudomonas aeruginosa (strain LESB58): tal (B7UWP0)
- Pseudomonas aeruginosa (strain UCBPP-PA14): tal (Q02NV3)
- Pseudomonas entomophila (strain DSM 28517 / CCUG 61470 / CECT 7985 / L48): tal (Q1I7G7)
- Pseudomonas fluorescens (strain ATCC BAA-477 / NRRL B-23932 / Pf-5): tal (Q4KF90)
- Pseudomonas fluorescens (strain Pf0-1): tal (Q3K9H0)
- Pseudomonas paraeruginosa (strain DSM 24068 / PA7) (Pseudomonas aeruginosa (strain PA7)): tal (A6V3U3)
- Pseudomonas putida (strain ATCC 47054 / DSM 6125 / CFBP 8728 / NCIMB 11950 / KT2440): tal (Q88KX1)
- Pseudomonas putida (strain GB-1): tal (B0KHA7)
- Pseudomonas putida (strain W619): tal (B1J623)
- Pseudomonas savastanoi pv. phaseolicola (strain 1448A / Race 6) (Pseudomonas syringae pv. phaseolicola (strain 1448A / Race 6)): tal (Q48KH5)
- Pseudomonas syringae pv. syringae (strain B728a): tal (Q4ZV64)
- Pseudomonas syringae pv. tomato (strain ATCC BAA-871 / DC3000): tal (Q884H4)
- Pseudothermotoga lettingae (strain ATCC BAA-301 / DSM 14385 / NBRC 107922 / TMO) (Thermotoga lettingae): tal (A8F6A5)
- Ralstonia nicotianae (strain ATCC BAA-1114 / GMI1000) (Ralstonia solanacearum): tal (Q8Y014)
- Ralstonia pickettii (strain 12J): tal (B2U9W5)
- Rattus norvegicus (Rat): Taldo1 (Q9EQS0)
- Renibacterium salmoninarum (strain ATCC 33209 / DSM 20767 / JCM 11484 / NBRC 15589 / NCIMB 2235): tal (A9WT40)
- Rhizobium etli (strain ATCC 51251 / DSM 11541 / JCM 21823 / NBRC 15573 / CFN 42): tal (Q2K414)
- Rhizobium etli (strain CIAT 652): tal (B3Q0T5)
- Rhizobium leguminosarum bv. trifolii (strain WSM2304): tal (B5ZQY2)
- Rhizobium meliloti (strain 1021) (Ensifer meliloti) (Sinorhizobium meliloti): tal (Q92LK3)
- Rhizobium rhizogenes (strain K84 / ATCC BAA-868) (Agrobacterium radiobacter): tal (B9JAX6)
- Rhizorhabdus wittichii (strain DSM 6014 / CCUG 31198 / JCM 15750 / NBRC 105917 / EY 4224 / RW1) (Sphingomonas wittichii): tal (A5V2S4)
- Rhodospirillum centenum (strain ATCC 51521 / SW): tal (B6IPE0)
- Rhodospirillum rubrum (strain ATCC 11170 / ATH 1.1.1 / DSM 467 / LMG 4362 / NCIMB 8255 / S1): tal (Q2RUN7)
- Roseiflexus castenholzii (strain DSM 13941 / HLO8): tal (A7NGG1)
- Roseiflexus sp. (strain RS-1): tal (A5V243)
- Roseobacter denitrificans (strain ATCC 33942 / OCh 114) (Erythrobacter sp. (strain OCh 114)) (Roseobacter denitrificans): tal (Q168B1)
- Ruegeria pomeroyi (strain ATCC 700808 / DSM 15171 / DSS-3) (Silicibacter pomeroyi): tal (Q5LNS5)
- Ruegeria sp. (strain TM1040) (Silicibacter sp.): tal (Q1GE05)
- Saccharomyces cerevisiae (strain ATCC 204508 / S288c) (Baker's yeast): TAL1 (P15019), NQM1 (P53228)
- Saccharopolyspora erythraea (strain ATCC 11635 / DSM 40517 / JCM 4748 / NBRC 13426 / NCIMB 8594 / NRRL 2338): tal (A4FBP0)
- Salmonella choleraesuis (strain SC-B67): tal1 (Q57TP8), tal2 (Q57LN7)
- Salmonella paratyphi A (strain ATCC 9150 / SARB42): tal1 (Q5PDM6), tal2 (Q5PCU4)
- Salmonella typhi: talA (Q8Z4T0), talB (P66956)
- Salmonella typhimurium (strain LT2 / SGSC1412 / ATCC 700720): talA (Q8ZN83), talB (P66955)
- Schizosaccharomyces pombe (strain 972 / ATCC 24843) (Fission yeast): tal1 (O42700)
- Shewanella amazonensis (strain ATCC BAA-1098 / SB2B): tal (A1S414)
- Shewanella baltica (strain OS155 / ATCC BAA-1091): tal (A3D1F5)
- Shewanella baltica (strain OS185): tal (A6WKC4)
- Shewanella baltica (strain OS195): tal (A9L4T6)
- Shewanella baltica (strain OS223): tal (B8EFD7)
- Shewanella denitrificans (strain OS217 / ATCC BAA-1090 / DSM 15013): tal (Q12KL3)
- Shewanella frigidimarina (strain NCIMB 400): tal (Q07Z25)
- Shewanella halifaxensis (strain HAW-EB4): tal (B0TJA0)
- Shewanella loihica (strain ATCC BAA-1088 / PV-4): tal (A3QBW2)
- Shewanella oneidensis (strain ATCC 700550 / JCM 31522 / CIP 106686 / LMG 19005 / NCIMB 14063 / MR-1): tal (Q8EBH2)
- Shewanella pealeana (strain ATCC 700345 / ANG-SQ1): tal (A8H1G4)
- Shewanella piezotolerans (strain WP3 / JCM 13877): tal (B8CSD3)
- Shewanella putrefaciens (strain CN-32 / ATCC BAA-453): tal (A4Y494)
- Shewanella sediminis (strain HAW-EB3): tal (A8FSH3)
- Shewanella sp. (strain ANA-3): tal (A0L002)
- Shewanella sp. (strain MR-4): tal (Q0HFX9)
- Shewanella sp. (strain MR-7): tal (Q0HS72)
- Shewanella sp. (strain W3-18-1): tal (A1RMN6)
- Shewanella woodyi (strain ATCC 51908 / MS32): tal (B1KIS4)
- Shigella boydii serotype 4 (strain Sb227): tal (Q326L3)
- Shigella dysenteriae serotype 1 (strain Sd197): tal (Q32KB0)
- Shigella flexneri: talA (Q83QM8), talB (P0A872)
- Shigella sonnei (strain Ss046): tal1 (Q3Z606), tal2 (Q3YZ89)
- Shouchella clausii (strain KSM-K16) (Alkalihalobacillus clausii): tal (Q5WB47)
- Sinorhizobium fredii (strain NBRC 101917 / NGR234): tal (C3M9S7)
- Sinorhizobium medicae (strain WSM419) (Ensifer medicae): tal (A6UDM7)
- Sodalis glossinidius (strain morsitans): tal (Q2NS86)
- Sorangium cellulosum (strain So ce56) (Polyangium cellulosum (strain So ce56)): tal (A9GI16)
- Sphingopyxis alaskensis (strain DSM 13593 / LMG 18877 / RB2256) (Sphingomonas alaskensis): tal (Q1GS53)
- Streptococcus agalactiae serotype III (strain NEM316): tal (Q8E3B1)
- Streptococcus agalactiae serotype V (strain ATCC BAA-611 / 2603 V/R): tal (Q8DXP1)
- Streptococcus equi subsp. equi (strain 4047): tal (C0M7L5)
- Streptococcus equi subsp. zooepidemicus (strain H70): tal (C0MGU8)
- Streptococcus equi subsp. zooepidemicus (strain MGCS10565): tal (B4U4L6)
- Streptococcus pyogenes serotype M1: tal (P66959)
- Streptococcus pyogenes serotype M12 (strain MGAS2096): tal (Q1JAF7)
- Streptococcus pyogenes serotype M12 (strain MGAS9429): tal (Q1JKK8)
- Streptococcus pyogenes serotype M18 (strain MGAS8232): tal (P66961)
- Streptococcus pyogenes serotype M2 (strain MGAS10270): tal (Q1JFK0)
- Streptococcus pyogenes serotype M28 (strain MGAS6180): tal (Q48RY1)
- Streptococcus pyogenes serotype M3 (strain ATCC BAA-595 / MGAS315): tal (P0DG12)
- Streptococcus pyogenes serotype M3 (strain SSI-1): tal (P0DG13)
- Streptococcus pyogenes serotype M4 (strain MGAS10750): tal (Q1J5E9)
- Streptococcus pyogenes serotype M49 (strain NZ131): tal (B5XMM1)
- Streptococcus pyogenes serotype M5 (strain Manfredo): tal (A2RD32)
- Streptococcus pyogenes serotype M6 (strain ATCC BAA-946 / MGAS10394): tal (Q5XAK4)
- Streptomyces avermitilis (strain ATCC 31267 / DSM 46492 / JCM 5070 / NBRC 14893 / NCIMB 12804 / NRRL 8165 / MA-4680): tal1 (Q82M93), tal2 (Q829U5)
- Streptomyces coelicolor (strain ATCC BAA-471 / A3(2) / M145): tal1 (O88018), tal2 (Q9XAC0)
- Stutzerimonas stutzeri (strain A1501) (Pseudomonas stutzeri): tal (A4VK43)
- Sulfurihydrogenibium sp. (strain YO3AOP1): tal (B2V7E1)
- Sus scrofa (Pig): TALDO1 (Q29593)
- Symbiobacterium thermophilum (strain DSM 24528 / JCM 14929 / IAM 14863 / T): tal (Q67TE2)
- Synechococcus sp. (strain ATCC 27144 / PCC 6301 / SAUG 1402/1) (Anacystis nidulans): tal (Q5N127)
- Synechocystis sp. (strain ATCC 27184 / PCC 6803 / Kazusa): tal (P72797)
- Syntrophobacter fumaroxidans (strain DSM 10017 / MPOB): tal (A0LEA2)
- Syntrophomonas wolfei subsp. wolfei (strain DSM 2245B / Goettingen): tal (Q0AUA5)
- Syntrophotalea carbinolica (strain DSM 2380 / NBRC 103641 / GraBd1) (Pelobacter carbinolicus): tal (Q3A7Y3)
- Teredinibacter turnerae (strain ATCC 39867 / T7901): tal (C5BLR8)
- Thermoanaerobacter sp. (strain X514): tal (B0K6D2)
- Thermobifida fusca (strain YX): tal (Q47ND3)
- Thermodesulfovibrio yellowstonii (strain ATCC 51303 / DSM 11347 / YP87): tal (B5YHV2)
- Thermoplasma acidophilum (strain ATCC 25905 / DSM 1728 / JCM 9062 / NBRC 15155 / AMRC-C165): tal (Q9HKI3)
- Thermoplasma volcanium (strain ATCC 51530 / DSM 4299 / JCM 9571 / NBRC 15438 / GSS1): tal (Q97AZ4)
- Thermosipho africanus (strain TCF52B): tal (B7IE29)
- Thermosipho melanesiensis (strain DSM 12029 / CIP 104789 / BI429): tal (A6LNG2)
- Thermosynechococcus vestitus (strain NIES-2133 / IAM M-273 / BP-1): tal (Q8DLL7)
- Thermotoga maritima (strain ATCC 43589 / DSM 3109 / JCM 10099 / NBRC 100826 / MSB8): tal (Q9WYD1)
- Thermotoga petrophila (strain ATCC BAA-488 / DSM 13995 / JCM 10881 / RKU-1): tal (A5IKB4)
- Thermotoga sp. (strain RQ2): tal (B1L9J1)
- Thermus thermophilus (strain ATCC 27634 / DSM 579 / HB8): tal (Q5SJE8)
- Thermus thermophilus (strain ATCC BAA-163 / DSM 7039 / HB27): tal (Q72JR7)
- Thioalkalivibrio sulfidiphilus (strain HL-EbGR7): tal (B8GMX9)
- Thiobacillus denitrificans (strain ATCC 25259 / T1): tal (Q3SL03)
- Trichlorobacter lovleyi (strain ATCC BAA-1151 / DSM 17278 / SZ) (Geobacter lovleyi): tal (B3E1K9)
- Trichodesmium erythraeum (strain IMS101): tal (Q118F4)
- Trichormus variabilis (strain ATCC 29413 / PCC 7937) (Anabaena variabilis): tal (P51778)
- Variovorax paradoxus (strain S110): tal (C5CPN2)
- Verminephrobacter eiseniae (strain EF01-2): tal (A1WIS6)
- Vibrio campbellii (strain ATCC BAA-1116): tal (A7N1Z7)
- Vibrio cholerae serotype O1 (strain ATCC 39315 / El Tor Inaba N16961): tal (Q9KLW8)
- Vibrio cholerae serotype O1 (strain ATCC 39541 / Classical Ogawa 395 / O395): tal (A5F028)
- Vibrio cholerae serotype O1 (strain M66-2): tal (C3LVN8)
- Vibrio parahaemolyticus serotype O3:K6 (strain RIMD 2210633): tal (Q87GY5)
- Vibrio vulnificus (strain CMCP6): tal (Q8D6H9)
- Vibrio vulnificus (strain YJ016): tal (Q7MDD5)
- Wigglesworthia glossinidia brevipalpis: tal (Q8D1X3)
- Williopsis jadinii (Torula yeast) (Cyberlindnera jadinii): P17440, P17441
- Xanthomonas campestris pv. campestris (strain 8004): tal (Q4UR79)
- Xanthomonas campestris pv. campestris (strain ATCC 33913 / DSM 3586 / NCPPB 528 / LMG 568 / P 25): tal (Q8PCA4)
- Xanthomonas campestris pv. campestris (strain B100): tal (B0RUE4)
- Xanthomonas citri pv. citri (strain 306): tal (Q8PNY6)
- Xanthomonas euvesicatoria pv. vesicatoria (strain 85-10) (Xanthomonas campestris pv. vesicatoria): tal (Q3BX43)
- Xanthomonas oryzae pv. oryzae (strain KACC10331 / KXO85): tal (Q5GWL8)
- Xanthomonas oryzae pv. oryzae (strain MAFF 311018): tal (Q2NZS1)
- Xanthomonas oryzae pv. oryzae (strain PXO99A): tal (B2SQJ4)
- Yersinia enterocolitica serotype O:8 / biotype 1B (strain NCTC 13174 / 8081): tal (A1JJD0)
- Yersinia pestis: tal (Q8ZIN2)
- Yersinia pestis bv. Antiqua (strain Angola): tal (A9R021)
- Yersinia pseudotuberculosis serotype I (strain IP32953): tal (Q66ET5)
- Yersinia pseudotuberculosis serotype IB (strain PB1/+): tal (B2K3L5)
- Yersinia pseudotuberculosis serotype O:1b (strain IP 31758): tal (A7FME9)
- Yersinia pseudotuberculosis serotype O:3 (strain YPIII): tal (B1JL09)

This is EC 2.2.1.2, transaldolase.
Other names: dihydroxyacetone transferase; glycerone transferase
Class: Transferases (EC 2.-.-.-) > Transferring aldehyde or ketonic groups (EC 2.2.-.-) > Transketolases and transaldolases (EC 2.2.1.-)
